Pde10a (MGI:MGI:1345143)
GO-CAM causal activity model. Organism: Mus musculus.

Annotated activities:
- Pde10a has 3',5'-cyclic-nucleotide phosphodiesterase activity [PMID 10359840]
- Pde10a acts causally upstream of or within regulation of adenylate cyclase-activating G protein-coupled receptor signaling pathway [PMID 18923023]
- Pde10a acts causally upstream of or within regulation of cAMP/PKA signal transduction [PMID 18923023]